Pathway figure: The synthesis pathway of bilirubin
Paper: Antioxidant properties of blirubin in the model organism, Caenorhabditis elegans. Danny McCaughan, et al. Int J Neuroprot Neuroregener. 2008;4(3):252-262. PMC6555407, F2
